N-(2-chlorophenyl)-4-[[2-[4-[2-(4-ethyl-1-piperazinyl)-2-oxoethyl]anilino]-5-fluoro-4-pyrimidinyl]amino]benzamide
Type: chemical
Organism: Homo sapiens
Identifier: CHEBI:91365

Targets:
N-(2-chlorophenyl)-4-[[2-[4-[2-(4-ethyl-1-piperazinyl)-2-oxoethyl]anilino]-5-fluoro-4-pyrimidinyl]amino]benzamide (chemical) down-regulates AURKA by chemical inhibition. Other